A mathematical model

Component PIPtoDAG
  values: kf8 = 0.15 per s, kf9 = 2.5 per s, km6 = 5 um, Vmax6 = 48 per s, km7 = 19.8417 um, Vmax7 = 10 per s, PIP2 = 10 um, DAG = 0 um, IP3 = 0 um, Inositol = 0 um, PC = 0 um
  d(PIP2)/dt = (-CaPLC) * Vmax7 * PIP2 / (km7 + PIP2) - CaGqPLC * Vmax6 * PIP2 / (km6 + PIP2)
  d(DAG)/dt = CaPLC * Vmax7 * PIP2 / (km7 + PIP2) - kf8 * DAG
  d(IP3)/dt = CaGqPLC * Vmax6 * PIP2 / (km6 + PIP2) - kf9 * IP3
  d(PC)/dt = kf8 * DAG
  d(Inositol)/dt = kf9 * IP3
Component PLC
  values: kf1 = 5e-06 per um s, kb1 = 1 per s, kf2 = 4.2e-06 per um s, kb2 = 1 per s, kf3 = 5e-05 per um s, kb3 = 1 per s, kf4 = 4.2e-06 per um s, kb4 = 1 per s, kf5 = 0.0133 per s, PLC = 0.8 um, Gq = 0.15 um, Ca = 0.1 um, GqPLC = 0 um, CaGqPLC = 0 um, CaPLC = 0 um
  d(PLC)/dt = (-PLC) * Ca * kf1 + CaPLC * kb1 - PLC * Gq * kf2 + GqPLC * kb2
  d(Gq)/dt = (-PLC) * Gq * kf2 + GqPLC * kb2 + CaGqPLC * kb4 - CaPLC * Gq * kf4
  d(Ca)/dt = (-PLC) * Ca * kf1 + CaPLC * kb1 - Ca * GqPLC * kf3 + CaGqPLC * kb3
  d(GqPLC)/dt = PLC * Gq * kf2 - GqPLC * kb2 - Ca * GqPLC * kf3 + CaGqPLC * kb3
  d(CaPLC)/dt = PLC * Ca * kf1 - CaPLC * kb1 + CaGqPLC * kf5 + CaGqPLC * kb4 - CaPLC * Gq * kf4
  d(CaGqPLC)/dt = GqPLC * Ca * kf3 - CaGqPLC * kb3 + CaPLC * Gq * kf4 - CaGqPLC * kb4 - CaGqPLC * kf5

This is Emergent properties of networks of biological signaling pathways (CellML model, repository biosimulations/biosimulations-physiome).

Publication: PMID 9888852

This particular version of the CellML model describes the conversion of PIP to IP3 and DAG. This model is able to be solved but does not give the correct results as it is not connected to the other modules of the pathway. ValidateCellML verifies this model as valid CellML but detects unit inconsistencies.
ABSTRACT: Many distinct signaling pathways allow the cell to receive, process, and respond to information. Often, components of different pathways interact, resulting in signaling networks. Biochemical signaling networks were constructed with experimentally obtained constants and analyzed by computational methods to understand their role in complex biological processes. These networks exhibit emergent properties such as integration of signals across multiple time scales, generation of distinct outputs depending on input strength and duration, and self-sustaining feedback loops. Feedback can result in bistable behavior with discrete steady-state activities, well-defined input thresholds for transition between states and prolonged signal output, and signal modulation in response to transient stimuli. These properties of signaling networks raise the possibility that information for "learned behavior" of biological systems may be stored within intracellular biochemical reactions that comprise signaling pathways.
The original paper reference is cited below:
Emergent properties of networks of biological signaling pathways. Bhalla US, Iyengar R. Science 1999 Jan 15; 283(5400); 381-7. PubMed ID: 9888852